Organism: Mus musculus
Source: iPTMnet
Note: the organism is that of the substrates

Substrates (phosphorylation sites) (1):
- Stat1 (signal transducer and activator of transcription 1): Y701 (UniProt); PMID 19088846

Enzyme: TYK2
